Automatic matches of the figure's words to Homo sapiens gene names (unchecked): PTPA, PLA2G2C, PAFAH1B1, GUCY1A2, GLS, GNAO1, SLC1A3, GRM1, SLC1A2, GRM5, GRM2, GRM3, GRIA1, AKT3, RYR2, GRIA3, MEF2C, KRAS, MAPK1, PRKCB, GNAQ, PLCB1, PRKCE, ADCY1, CAMK2A, MEF2A, ATP2A2, MAPK10, MAP2K7, MAP3K2, ELK1, CACNA1E, YWHAQ, CACNA1D, MEF2D, PAWR, BRAF
Automatic matches of the figure's words to Mus musculus gene names (unchecked): Ptpa, Pla2g2c, Pafah1b1, Gucy1a2, Gls, Gnao1, Slc1a3, Grm1, Slc1a2, Grm5, Grm2, Grm3, Gria1, Akt3, Ryr2, Gria3, Mef2c, Kras, Mapk1, Prkcb, Gnaq, Plcb1, Prkce, Adcy1, Camk2a, Mef2a, Atf2, Atp2a2, Mapk10, Map2k7, Map3k2, Elk1, Cacna1e, Ywhaq, Cacna1d, Mef2d, Pawr, Braf

Caption: Ingenuity Pathway Analysis. A. Top canonical signaling pathways with relevance to learning and memory, and the gene (ovals) overlap between pathways (rectangles). B. Top canonical signaling pathways with relevance to stress pathways, and gene overlap between pathways. Figure was generated using Cytoscape(). Genes are colored based on the number of pathways in the figure that they are associated with (5 = yellow; 4 = green; 3 = orange; 2 = blue; 1= fuschia).
Paper: Transcriptome analysis of rat dorsal hippocampal CA1 after an early life seizure induced by kainic acid. Heather O’Leary, et al. Epilepsy Res. ;161:106283-106283. PMC7096153, F2
Pathway figure: Ingenuity Pathway Analysis
